Curated chemical-gene interactions, Comparative Toxicogenomics Database
Organism: Homo sapiens

The compound binds to protein:
- ALB (PMID 16404478)

The compound results in decreased activity of protein:
- CFTR (PMID 15290302)

The compound results in increased activity of protein mutant form:
- CFTR (PMID 15290302)

Compound: 9-anthroic acid (MeSH C010030)
